Pathway figure: HSVs interfere with antiviral processes in innate immune cells
Paper: Herpes Simplex Virus Evasion of Early Host Antiviral Responses. Eduardo I. Tognarelli, et al. Front Cell Infect Microbiol. 2019;9:127. PMC6503643, F5
Candidate Homo sapiens genes, from OCR of the figure and alias matching: PIGT, CGAS, GPI, CD1D, MICA, TLR2, TLR1, TLR6, TBK1

Caption: HSVs interfere with antiviral processes in innate immune cells. (A) HSV has been described to reduce MHC-I expression on the surface of infected cells. In addition, HSV also reduces MICA and ULBP1-3 expression through the inhibition of PIGT, a member of the GPI anchoring complex by the HSV-1-encoded microRNA H8 (miR-H8). (B) The HSV glycoprotein gD reduces nectin-1 expression on the surface of infected cells, hampering DNAM-1 binding to this host factor and diminishing the capacity of NK cells to mediate the lysis of HSV-infected cells, which is normally mediated by granzymes. (C) HSV has been reported to directly engage TLR2 on the surface of NK cells, which leads to IFN-γ and TNF-α secretion. (D) FasL expressed on the surface of HSV-infected macrophages has been reported to induce Fas-mediated apoptosis in NK cells. (E) Within HSV-infected macrophages, the HSV protein ICP27 has been reported to inhibit STING and TBK1 activation, thus interfering with this signaling pathway that generally leads to IRF3-dependent type-I IFN secretion by virus-infected cells. (F) HSV infection of macrophages reduces the surface expression of CD1d, which in combination with a glycolipid acts as a receptor for NKT cell TCRs. CD1d is sequestered by the HSV proteins US3 and VP22. Thus, HSV reduces NKT expansion and function by hiding its activating ligand. Black lines show cellular processes. Red lines show processes modulated by HSVs.
